Organism: Escherichia coli K-12 MG1655
Source: RegulonDB 14.5
Location: 1007844-1011871, forward strand
Promoter sequences: the transcription start is the capital letter

Genes in order:
1. rlmL (b0948): fused 23S rRNA m2G2445 methyltransferase and 23S rRNA m7G2069 methyltransferase
2. uup (b0949): ATP-binding protein Uup

Transcription units:
- rlmL, uup, from promoter rlmLp, start -172 from rlmL, sequence caaatgaaaataagccctcaactttatgacatgacgcgcttattagctataatgcgcaacAattttcttagcgcctgtccc. Strong evidence, PMID 10715006.

Operon: rlmL-uup
